MNXR158982: Transport of IleArgIle, Extracellular

Reaction: PMF [side 1] + Isoleucyl-Arginyl-Isoleucine [side 1] = PMF [side 2] + Isoleucyl-Arginyl-Isoleucine [side 2]
Mass and charge balanced. Transport between compartments.

The same reaction in each source database:
- BiGG ILEARGILEt (Transport of IleArgIle, Extracellular): H+ [cytosol] + Isoleucyl-Arginyl-Isoleucine [cytosol] = H+ [extracellular] + Isoleucyl-Arginyl-Isoleucine [extracellular]
